MNXR182842: TrnRxn_cpd30702

Reaction: Sodium D-lactate [side 1] = Sodium D-lactate [side 2]
Mass and charge balanced. Transport between compartments.

The same reaction in each source database:
- ModelSEED rxn39239 (TrnRxn_cpd30702): Sodium D-lactate [inside] = Sodium D-lactate [outside]
